Curated chemical-gene interactions, Comparative Toxicogenomics Database
Organism: Homo sapiens

Effects on cell and tissue processes:
- [the compound results in decreased activity of HPD protein] inhibits the reaction [FAH protein mutant form results in increased apoptotic process], in Liver (PMID 12899938)
- [the compound results in decreased activity of HPD protein] inhibits the reaction [FAH protein mutant form results in increased response to oxidative stress], in Liver (PMID 12899938)

Compound: nitisinone (MeSH C077073)
